fibrillin 2/3
KEGG ortholog K23342
Symbol: FBN2_3

[Pathways]
Cytoskeleton in muscle cells (map04820)

[Diseases]
Congenital contractural arachnodactyly (H00660)
Distal arthrogryposis (H00811)
Early-onset macular degeneration (H03030)

[Functional classification]
KEGG Orthology (KO) > Brite Hierarchies > Protein families: signaling and cellular processes > Glycosaminoglycan binding proteins
Glycosaminoglycan binding proteins > Heparan sulfate / Heparin > Extracellular matrix molecules

[Genes in model organisms]
Homo sapiens (human): FBN2, FBN3
Mus musculus (house mouse): Fbn2
Rattus norvegicus (rat): Fbn2
Danio rerio (zebrafish): fbn2, fbn3

[Cross-references]
GO: 0005201

[References]
Zhang H et al. Structure and expression of fibrillin-2, a novel microfibrillar component preferentially located in elastic matrices. J Cell Biol 124:855-63 (1994) PMID:8120105
Corson GM et al. Differential expression of fibrillin-3 adds to microfibril variety in human and avian, but not rodent, connective tissues. Genomics 83:461-72 (2004) doi:10.1016/j.ygeno.2003.08.023
